N-hydroxyputrescine (cpd23164) in ModelSEED biochemistry

formula C4H13N2O, charge 1, mass 104.0; SMILES [NH3+]CCCCNO; InChIKey BKPWWGCYCSOYNQ-UHFFFAOYSA-O

Synonyms: N-hydroxybutane-1,4-diamine

MetaCyc CPD-11963

Formed in:
- O2 + H+ + Putrescine => H2O + N-hydroxyputrescine (rxn21306)
- NADPH + O2 + Putrescine => H2O + NADP + N-hydroxyputrescine (rxn43405, EC 1.14.13.M63)
Consumed in:
- Succinyl-CoA + N-hydroxyputrescine <=> CoA + N-hydroxy-N-succinyl-putrescine (rxn21307)